MNXR175107: xenobiotic-transporting ATPase

Reaction: arbekacin (MNXM102801) [side 1] + H(+) (MNXM1) [side 2] + ADP (MNXM40333) [side 2] + phosphate (MNXM9) [side 2] = arbekacin (MNXM102801) [side 2] + ATP (MNXM3) [side 2] + H2O (WATER) [side 2]
Mass and charge balanced. Transport between compartments.
Compounds:
- arbekacin (MNXM102801; chebi:37922), C22H44N6O10, charge 0, SMILES NCC[C@H](O)C(=O)N[C@@H]1C[C@H](N)[C@@H](O[C@H]2O[C@H](CN)CC[C@H]2N)[C@H](O)[C@H]1O[C@H]1O[C@H](CO)[C@@H](O)[C@H](N)[C@H]1O
- H(+) (MNXM1; mnx:PROTON), H, charge 1, SMILES [H+]
- ADP (MNXM40333; chebi:456216), C10H12N5O10P2, charge -3, SMILES NC1=NC=NC2=C1N=CN2[C@@H]1O[C@H](COP(=O)([O-])OP(=O)([O-])[O-])[C@@H](O)[C@H]1O
- phosphate (MNXM9; chebi:43474), HO4P, charge -2, SMILES [H]OP(=O)([O-])[O-]
- ATP (MNXM3; chebi:30616), C10H12N5O13P3, charge -4, SMILES NC1=NC=NC2=C1N=CN2[C@@H]1O[C@H](COP(=O)([O-])OP(=O)([O-])OP(=O)([O-])[O-])[C@@H](O)[C@H]1O
- H2O (WATER; mnx:WATER), H2O, charge 0, SMILES [H]O[H]
EC numbers: 3.6.3.44 (Transferred entry: 7.6.2.2)

The same reaction in each source database:
- ModelSEED rxn18805 (xenobiotic-transporting ATPase; 3.6.3.44-RXN.ce.metaexp.CPD-14162_CPD-14162; ATP phosphohydrolase (steroid-exporting); ATP phosphohydrolase (xenobiotic-exporting); MDR protein; P-glycoprotein; PDR protein; multidrug-resistance protein; pleiotropic-drug-resistance protein; steroid-transporting ATPase): H2O [inside] + ATP [inside] + arbekacin [inside] = ADP [inside] + Phosphate [inside] + H+ [inside] + arbekacin [outside]
